Causal activity model. Organism: Homo sapiens.

1. protein tyrosine/serine/threonine phosphatase activity, enabled by DUSP22 [direct assay: PMID 38225265]
   input: UBR2 [PMID 38225265]
   occurs in: plasma membrane [PMID 24714587]
   part of: negative regulation of T cell receptor signaling pathway [PMID 38225265]
   provides input for step 2 (BTRC ubiquitin-like ligase-substrate adaptor activity) [direct assay: PMID 38225265]

2. ubiquitin-like ligase-substrate adaptor activity, enabled by BTRC [direct assay: PMID 22017875]
   input: UBR2 [PMID 38225265]
   occurs in: cytoplasm [PMID 10066435]
   part of: protein K48-linked ubiquitination (part of negative regulation of T cell receptor signaling pathway) [PMID 38225265]
   indirectly negatively regulates (-) step 3 (UBR2 ubiquitin protein ligase activity) [direct assay: PMID 22017875]

3. ubiquitin protein ligase activity, enabled by UBR2 [direct assay: PMID 38225265]
   input: LCK [PMID 38225265]
   occurs in: cytoplasm [PMID 38225265]
   part of: protein K63-linked ubiquitination (part of positive regulation of T cell receptor signaling pathway) [PMID 38225265]
   directly positively regulates (+) step 4 (LCK protein tyrosine kinase activity) [direct assay: PMID 38225265]

4. protein tyrosine kinase activity, enabled by LCK [direct assay: PMID 214242]
   occurs in: plasma membrane [PMID 12150984]
   part of: T cell receptor signaling pathway [PMID 8943371]

Gene products: BTRC, DUSP22, LCK, UBR2

Model: DUSP22 inhibition of TCR signaling via UBR2 inhibition (Human)